Pyridoxal 5'-phosphate biosynthesis in Listeria innocua serovar 6a (strain ATCC BAA-680 / CLIP 11262)

Class: Cofactor biosynthesis

Member: Pyridoxal 5'-phosphate synthase subunit PdxS, gene pdxS (lin2205), UniProt Q929R9, EC 4.3.3.6
  aldehydo-D-ribose 5-phosphate + D-glyceraldehyde 3-phosphate + L-glutamine = pyridoxal 5'-phosphate + L-glutamate + phosphate + 3 H2O + H(+) [RHEA:31507]
  Function: Catalyzes the formation of pyridoxal 5'-phosphate from ribose 5-phosphate (RBP), glyceraldehyde 3-phosphate (G3P) and ammonia. The ammonia is provided by the PdxT subunit. Can also use ribulose 5-phosphate and dihydroxyacetone phosphate as substrates, resulting from enzyme-catalyzed isomerization of RBP and G3P, respectively.
  Evidence for the pathway: by sequence model
Member: Pyridoxal 5'-phosphate synthase subunit PdxT, gene pdxT (lin2206), UniProt Q929R8, EC 4.3.3.6, 3.5.1.2
  aldehydo-D-ribose 5-phosphate + D-glyceraldehyde 3-phosphate + L-glutamine = pyridoxal 5'-phosphate + L-glutamate + phosphate + 3 H2O + H(+) [RHEA:31507]
  L-glutamine + H2O = L-glutamate + NH4(+) [RHEA:15889]
  Evidence for the pathway: by sequence model
